STING1 in Different Organelles: Location Dictates Function
STING1 in Different Organelles: Location Dictates Function. Ruoxi Zhang, et al. Front Immunol. 2022;13:842489. PMC8969013, F1

STING1-mediated type I IFNs production. In response to DNA or RNA from pathogens and hosts, STING1 activates the TBK1-IRF3 pathway, leading to the production of type I IFNs. CDN, cytosolic cyclic dinucleotide; cGAMP, cyclic GMP-AMP; CGAS, cyclic GMP-AMP synthase; CGLR, CGAS-like receptor; DDX58, DExD/H-box helicase 58; ER, endoplasmic reticulum; ERGIC, endoplasmic reticulum-Golgi intermediate compartment; IRF3, interferon regulatory factor 3; MAVS, mitochondrial antiviral signaling protein; STING1, Stimulator of interferon response cGAMP interactor 1; TBK1, TANK binding kinase 1; type I IFNs, type I interferons.

Possible Homo sapiens genes, matched automatically to the figure's text: STING1, TBK1, IRF3, CGAS, MAVS
Possible Mus musculus genes, matched automatically to the figure's text: Sting1, Tbk1, Irf3, Cgas, Mavs
